Reaction: NADH + H+ + 1,4-Cyclohexanedione <-> NAD+ + 1,4-Cyclohexanediol (SABIO-RK)

Arabidopsis thaliana: With NAD(+) or NADP(+) as acceptor (EC 1.1.1), TRI (Q9ZW16). Source: Substrate flexibility and reaction specificity of tropinone reductase-like short-chain dehydrogenases (PMID 24583623).
  H+ + 1,4-Cyclohexanedione + NADH => NAD+ + 1,4-Cyclohexanediol; recombinant; pH 5, 30 °C; concentration(1,4-Cyclohexanedione) 1e-05 to 0.005 M, kcat 0.28 ± 0.002 s^-1, concentration(NADH) 0.0002 M, Km(1,4-Cyclohexanedione) 0.0001056 ± 4.1e-06 M